7997-TETRA-CIS-LYCOPENE (cpd28677) in ModelSEED biochemistry

formula C40H56, charge 0, mass 536.882

Formed in:
- 799-TRI-CIS-NEUROSPORENE <=> 2 H+ + 7997-TETRA-CIS-LYCOPENE (rxn37820)
Consumed in:
- 7997-TETRA-CIS-LYCOPENE <=> Lycopene (rxn28810)